CD-S-SP-Complex (cpd36382) in ModelSEED biochemistry

Synonyms: a [cysteine desulfurase]-S-sulfanyl-[disordered-form scaffold protein] complex

MetaCyc CD-S-SP-Complex

Formed in:
- S-CD-Apo-SP-Complex <=> CD-S-SP-Complex (rxn47413)
Consumed in:
- L-Cysteine + CD-S-SP-Complex <=> L-Alanine (rxn46250)